Organism: Yersinia pestis bv. Antiqua (strain Antiqua)

Sub-pathway: L-valine from pyruvate
Step 2 of 4: Ketol-acid reductoisomerase (NADP(+)), gene ilvC (YPA_0132), UniProt Q1CBS1, EC 1.1.1.86
  (2R)-2,3-dihydroxy-3-methylbutanoate + NADP(+) = (2S)-2-acetolactate + NADPH + H(+) [RHEA:22068]
  (2R,3R)-2,3-dihydroxy-3-methylpentanoate + NADP(+) = (S)-2-ethyl-2-hydroxy-3-oxobutanoate + NADPH + H(+) [RHEA:13493]
  Cofactors: Mg(2+)
  Function: Involved in the biosynthesis of branched-chain amino acids (BCAA). Catalyzes an alkyl-migration followed by a ketol-acid reduction of (S)-2-acetolactate (S2AL) to yield (R)-2,3-dihydroxy-isovalerate. In the isomerase reaction, S2AL is rearranged via a Mg-dependent methyl migration to produce 3-hydroxy-3-methyl-2-ketobutyrate (HMKB). In the reductase reaction, this 2-ketoacid undergoes a metal-dependent reduction by NADPH to yield (R)-2,3-dihydroxy-isovalerate.
  Evidence for the pathway: by sequence model
Step 3 of 4: Dihydroxy-acid dehydratase, gene ilvD (YPA_0124), UniProt Q1CBS9, EC 4.2.1.9
  (2R)-2,3-dihydroxy-3-methylbutanoate => 3-methyl-2-oxobutanoate + H2O [RHEA:24809]
  (2R,3R)-2,3-dihydroxy-3-methylpentanoate => (S)-3-methyl-2-oxopentanoate + H2O [RHEA:27694]
  Cofactors: [2Fe-2S] cluster, Mg(2+)
  Function: Functions in the biosynthesis of branched-chain amino acids. Catalyzes the dehydration of (2R,3R)-2,3-dihydroxy-3-methylpentanoate (2,3-dihydroxy-3-methylvalerate) into 2-oxo-3-methylpentanoate (2-oxo-3-methylvalerate) and of (2R)-2,3-dihydroxy-3-methylbutanoate (2,3-dihydroxyisovalerate) into 2-oxo-3-methylbutanoate (2-oxoisovalerate), the penultimate precursor to L-isoleucine and L-valine, respectively.
  Evidence for the pathway: by sequence model

Pathway: L-valine biosynthesis (amino-acid biosynthesis) in Yersinia pestis bv. Antiqua (strain Antiqua).
